Enzyme: proprotein convertase 2
EC 3.4.21.94
Class: Hydrolases > Acting on peptide bonds (peptidases) > Serine endopeptidases
Also called: neuroendocrine convertase 2; PC2

Reaction:
Release of protein hormones and neuropeptides from their precursors, generally by hydrolysis of -Lys-Arg! bonds

Comment:
A Ca2+-dependent enzyme, maximally active at about pH 5.5. Specificity is broader than that of prohormone convertase 1. Substrates include pro-opiomelanocortin, proenkephalin, prodynorphin, proglucagon, proinsulin and proluteinizing-hormone-releasing-hormone. Does not hydrolyse prorenin or prosomatostatin, however. Unusually, processing of prodynorphin occurs at a bond in which P2 is Thr. Present in the regulated secretory pathway of neuroendocrine cells, commonly acting co-operatively with prohormone convertase 1. In peptidase family S8 (subtilisin family)

Orthologs:
proprotein convertase subtilisin/kexin type 2 (PCSK2, K01360): human PCSK2

History:
EC 3.4.21.94 created 1996

References:
Seidah NG et al. cDNA sequence of two distinct pituitary proteins homologous to Kex2 and furin gene products: tissue-specific mRNAs encoding candidates for pro-hormone processing proteinases. DNA Cell Biol 9:415-24 (1990) PMID:2169760
Smeekens SP and Steiner DF. Identification of a human insulinoma cDNA encoding a novel mammalian protein structurally related to the yeast dibasic processing protease Kex2. J Biol Chem 265:2997-3000 (1990) PMID:2154467
Rouille Y et al. Proglucagon is processed to glucagon by prohormone convertase PC2 in alpha TC1-6 cells. Proc Natl Acad Sci U S A 91:3242-6 (1994) PMID:8159732
Seidah NG and Chretien M. Pro-protein convertases of subtilisin/kexin family. Methods Enzymol 244:175-88 (1994) PMID:7845206
